Camphor
Pelophylax nigromaculatus, Comparative Toxicogenomics Database, MeSH D002164

Effects on cell and tissue processes:
- Camphor results in decreased positive regulation of neuronal action potential, in Sciatic Nerve (PMID 26038703)
